Organism: Ureaplasma parvum serovar 3 (strain ATCC 27815 / 27 / NCTC 11736)

Sub-pathway: D-glyceraldehyde 3-phosphate from glycerone phosphate
Step 1 of 1: Triosephosphate isomerase, gene tpiA (UPA3_0188), UniProt B1AIG9, EC 5.3.1.1
  D-glyceraldehyde 3-phosphate = dihydroxyacetone phosphate [RHEA:18585]
  Location: Cytoplasm
  Evidence for the pathway: by sequence model

Sub-pathway: pyruvate from D-glyceraldehyde 3-phosphate
Step 3 of 5: 2,3-bisphosphoglycerate-independent phosphoglycerate mutase, gene gpmI (UPA3_0189), UniProt B1AIH0, EC 5.4.2.12
  (2R)-2-phosphoglycerate = (2R)-3-phosphoglycerate [RHEA:15901]
  Cofactors: Mn(2+)
  Function: Catalyzes the interconversion of 2-phosphoglycerate and 3-phosphoglycerate.
  Evidence for the pathway: by sequence model
Step 4 of 5: Enolase, gene eno (UPA3_0191), UniProt B1AIH2, EC 4.2.1.11
  (2R)-2-phosphoglycerate = phosphoenolpyruvate + H2O [RHEA:10164]
  Cofactors: Mg(2+)
  Location: Cytoplasm. Secreted. Cell surface
  Evidence for the pathway: by sequence model

Pathway: glycolysis (carbohydrate degradation) in Ureaplasma parvum serovar 3 (strain ATCC 27815 / 27 / NCTC 11736).
